MNXR161310: Phospholipid: diacylglycerol acyltransferase (16:1(9Z)/20:5(5Z,8Z,11Z,14Z,17Z)/18:2(9Z,12Z))

Reaction: 1,2-Diacyl-sn-glycerol(16:1(9Z)/20:5(5Z,8Z,11Z,14Z,17Z)) (MNXM1091529) + Phosphatidylcholine(16:1(9Z)/18:2(9Z,12Z)) (MNXM1093737) = 1-16:1(9Z)-2-lysophosphatidylcholine (MNXM1091650) + Triacylglycerol (16:1(9Z)/20:5(5Z,8Z,11Z,14Z,17Z)/18:2(9Z,12Z)) (MNXM1094207)
Not balanced or not checked.
Compounds:
- 1,2-Diacyl-sn-glycerol(16:1(9Z)/20:5(5Z,8Z,11Z,14Z,17Z)) (MNXM1091529; biggM:12dgr1619Z205n3)
- Phosphatidylcholine(16:1(9Z)/18:2(9Z,12Z)) (MNXM1093737; biggM:pc1619Z182n6)
- 1-16:1(9Z)-2-lysophosphatidylcholine (MNXM1091650; biggM:1agpc161)
- Triacylglycerol (16:1(9Z)/20:5(5Z,8Z,11Z,14Z,17Z)/18:2(9Z,12Z)) (MNXM1094207; biggM:tag1619Z205n3182n6)

The same reaction in each source database:
- BiGG PLDAGAT_HDE_EPA_LNA_PC_3_c (Phospholipid: diacylglycerol acyltransferase (16:1(9Z)/20:5(5Z,8Z,11Z,14Z,17Z)/18:2(9Z,12Z))): 1-16:1(9Z)-2-lysophosphatidylcholine + Triacylglycerol (16:1(9Z)/20:5(5Z,8Z,11Z,14Z,17Z)/18:2(9Z,12Z)) = 1,2-Diacyl-sn-glycerol(16:1(9Z)/20:5(5Z,8Z,11Z,14Z,17Z)) + Phosphatidylcholine(16:1(9Z)/18:2(9Z,12Z))
